Organism: Mus musculus
Source: CORUM 5.0

Subunits:
Msh6
Prkar1b
Zfp57

Complex: Msh6-Kap1-Zfp57 complex